ic_1306: Transport, Outer Membrane
Organism: Escherichia coli CFT073
46 reactions and 24 genes.

reaction | equation | compartment | EC | gene rule | PMID
14GLUCANtexi: 1,4-alpha-D-glucan transport via diffusion (extracellular to periplasm) irreversible | 1,4-alpha-D-glucan [extracellular space] → 1,4-alpha-D-glucan [periplasm] | several | 2.4.1.161 | lamB [C_RS23715] | -
ADNtex: Adenosine transport via diffusion (extracellular to periplasm) | Adenosine [extracellular space] ⇌ Adenosine [periplasm] | several | - | C_RS02405 | -
ADOCBLtonex: Adenosylcobalimin transport via ton system (extermal) | Adenosylcobalamin [extracellular space] + H+ [periplasm] → Adenosylcobalamin [periplasm] + H+ [cytosol] | several | - | C_RS23300 and (C_RS08035 and C_RS17750 and C_RS17755) | -
ARBTNtex: Aerobactin secretion (to extracellular) | Aerobactin minus Fe3 [periplasm] + H+ [periplasm] → Aerobactin minus Fe3 [extracellular space] + H+ [cytosol] | several | - | - | -
ARBTNtonex: Aerobactin transport via ton system (extracellular) | Aerobactin [extracellular space] + H+ [periplasm] → Aerobactin [periplasm] + H+ [cytosol] | several | - | - | -
CBL1tonex: Cob(1)alamin transport via ton system (extermal) | Cob(I)alamin [extracellular space] + H+ [periplasm] → Cob(I)alamin [periplasm] + H+ [cytosol] | several | - | C_RS23300 and (C_RS08035 and C_RS17750 and C_RS17755) | -
CBItonex: Cobinamide transport via ton system (extermal) | Cobinamide [extracellular space] + H+ [periplasm] → Cobinamide [periplasm] + H+ [cytosol] | several | - | C_RS23300 and (C_RS08035 and C_RS17750 and C_RS17755) | -
DADNtex: Deoxyadenosine transport via diffusion (extracellular to periplasm) | Deoxyadenosine [extracellular space] ⇌ Deoxyadenosine [periplasm] | several | - | C_RS02405 | -
CUt3: Copper transport out via proton antiport | Cu+ [cytosol] + H+ [extracellular space] → Cu+ [extracellular space] + H+ [cytosol] | several | - | C_RS03045 and C_RS03050 and C_RS03055 and C_RS03060 | -
DCYTtex: Deoxycytidine transport via diffusion (extracellular to periplasm) | Deoxycytidine [extracellular space] ⇌ Deoxycytidine [periplasm] | several | - | C_RS02405 | -
DURItex: Deoxyuridine transport via diffusion (extracellular to periplasm) | Deoxyuridine [extracellular space] ⇌ Deoxyuridine [periplasm] | several | - | C_RS02405 | -
DDCAtexi: Fatty acid (dodecanoate) transport via facilitated irreversible diffusion (extracellular to periplasm) | Dodecanoate (n-C12:0) [extracellular space] → Dodecanoate (n-C12:0) [periplasm] | several | - | C_RS13705 | -
DOXRBCNtpp: Doxorubicin transport via TolC system | Doxorubicin [periplasm] + H+ [periplasm] → Doxorubicin [extracellular space] + H+ [cytosol] | several | - | C_RS02670 and C_RS14230 and C_RS17965 | -
FE3DHBZStonex: Ferric 2,3-dihydroxybenzoylserine transport via ton system (extracellular) | Ferric 2,3-dihydroxybenzoylserine [extracellular space] + H+ [periplasm] → Ferric 2,3-dihydroxybenzoylserine [periplasm] + H+ [cytosol] | several | - | (C_RS04200 and (C_RS08035 and C_RS17750 and C_RS17755)) or (C_RS12755 and (C_RS08035 and C_RS17750 and C_RS17755)) | -
FECRMtonex: Ferrichrome transport via ton system (extracellular) | Ferrichrome [extracellular space] + H+ [periplasm] → Ferrichrome [periplasm] + H+ [cytosol] | several | - | C_RS00855 and (C_RS08035 and C_RS17750 and C_RS17755) | -
FUSAtpp: Fusidic acid transport via TolC system | Fusidic acid [periplasm] + H+ [periplasm] → Fusidic acid [extracellular space] + H+ [cytosol] | several | - | C_RS02670 and C_RS14230 and C_RS17965 | -
FEOXAMtonex: Ferroxamine transport via ton system (extracellular) | Generic ferrioxamine-Fe-III [extracellular space] + H+ [periplasm] → Generic ferrioxamine-Fe-III [periplasm] + H+ [cytosol] | several | - | C_RS00855 and (C_RS08035 and C_RS17750 and C_RS17755) | -
FEENTERtonex: Fe-enterobactin transport via ton system (extracellular) | Fe-enterobactin [extracellular space] + H+ [periplasm] → Fe-enterobactin [periplasm] + H+ [cytosol] | several | - | C_RS03120 and (C_RS08035 and C_RS17750 and C_RS17755) | -
CPGNtonex: Coprogen transport via ton system (extracellular) | Coprogen [extracellular space] + H+ [periplasm] → Coprogen [periplasm] + H+ [cytosol] | several | - | C_RS06440 and (C_RS08035 and C_RS17750 and C_RS17755) | -
CMtpp: Chloramphenicol transport via TolC system | Chloramphenicol [periplasm] + H+ [periplasm] → Chloramphenicol [extracellular space] + H+ [cytosol] | several | - | C_RS02670 and C_RS14230 and C_RS17965 | -
GLCtex_copy2: Glucose transport via diffusion (extracellular to periplasm) | D-Glucose [extracellular space] → D-Glucose [periplasm] | several | - | lamB [C_RS23715] | -
GUAtex: Guanine transport via diffusion (extracellular to periplasm) | Guanine [extracellular space] ⇌ Guanine [periplasm] | several | - | C_RS02405 | -
HDCAtexi: Hexadecanoate transport via facilitated irreversible diffusion (extracellular to periplasm) | Hexadecanoate (n-C16:0) [extracellular space] → Hexadecanoate (n-C16:0) [periplasm] | several | - | C_RS13705 | -
HDCEAtexi: Hexadecenoate transport via facilitated irreversible diffusion (extracellular to periplasm) | Hexadecenoate (n-C16:1) [extracellular space] → Hexadecenoate (n-C16:1) [periplasm] | several | - | C_RS13705 | -
INStex: Inosine transport via diffusion (extracellular to periplasm) | Inosine [extracellular space] ⇌ Inosine [periplasm] | several | - | C_RS02405 | -
MALTtexi: MaltoseMaltotriose transport via diffusion (extracellular to periplasm) irreversible | Maltose [extracellular space] → Maltose [periplasm] | several | - | lamB [C_RS23715] | -
MALTHXtexi: Maltohexaose transport via diffusion (extracellular to periplasm) irreversible | Maltohexaose [extracellular space] → Maltohexaose [periplasm] | several | - | lamB [C_RS23715] | -
MALTPTtexi: MaltopentaoseMaltotriose transport via diffusion (extracellular to periplasm) irreversible | Maltopentaose [extracellular space] → Maltopentaose [periplasm] | several | - | lamB [C_RS23715] | -
MALTTRtexi: Maltotriose transport via diffusion (extracellular to periplasm) irreversible | Maltotriose [extracellular space] → Maltotriose [periplasm] | several | - | lamB [C_RS23715] | -
MALTTTRtexi: MaltotetraoseMaltotriose transport via diffusion (extracellular to periplasm) irreversible | Maltotetraose [extracellular space] → Maltotetraose [periplasm] | several | - | lamB [C_RS23715] | -
MINOHPtexi: Myo-inositol phosphate transport via diffusion (extracellular to periplasm) | Myo-Inositol hexakisphosphate [extracellular space] → Myo-Inositol hexakisphosphate [periplasm] | several | - | - | -
MINCYCtpp: Minocycline transport via TolC system | H+ [periplasm] + Minocycline [periplasm] → H+ [cytosol] + Minocycline [extracellular space] | several | - | C_RS02670 and C_RS14230 and C_RS17965 | -
OCDCAtexi: Octadecanoate transport via facilitated irreversible diffusion (extracellular to periplasm) | Octadecanoate (n-C18:0) [extracellular space] → Octadecanoate (n-C18:0) [periplasm] | several | - | C_RS13705 | -
OCDCEAtexi: Octadecenoate (n-C18:1) transport via facilitated irreversible diffusion (extracellular to periplasm) | Octadecenoate (n-C18:1) [extracellular space] → Octadecenoate (n-C18:1) [periplasm] | several | - | C_RS13705 | -
PHEMEtiex: Protoheme transport irreversible out via diffusion (periplasm to extracellular) | Protoheme [periplasm] → Protoheme [extracellular space] | several | - | - | -
TTRCYCtpp: Tetracycline transport via TolC system | H+ [periplasm] + Tetracycline [periplasm] → H+ [cytosol] + Tetracycline [extracellular space] | several | - | C_RS02670 and C_RS14230 and C_RS17965 | -
TTDCAtexi: Tetradecanoate transport via facilitated irreversible diffusion (extracellular to periplasm) | Tetradecanoate (n-C14:0) [extracellular space] → Tetradecanoate (n-C14:0) [periplasm] | several | - | C_RS13705 | -
TTDCEAtexi: Tetradecenoate transport via facilitated irreversible diffusion (extracellular to periplasm) | Tetradecenoate (n-C14:1) [extracellular space] → Tetradecenoate (n-C14:1) [periplasm] | several | - | C_RS13705 | -
URItex: Uridine transport via diffusion (extracellular to periplasm) | Uridine [extracellular space] ⇌ Uridine [periplasm] | several | - | C_RS02405 | -
ACNAMtex: N-acetylneuraminate transport via diffusion (extracellular to periplasm) | N-Acetylneuraminate [extracellular space] ⇌ N-Acetylneuraminate [periplasm] | several | - | C_RS25430 or C_RS05045 or C_RS13075 | -
HPAtex: 4-hydroxyphenylacetate transport via diffusion (extracellular to periplasm) | 4-Hydroxyphenylacetate [extracellular space] ⇌ 4-Hydroxyphenylacetate [periplasm] | several | - | C_RS01780 or C_RS05045 or C_RS08560 or C_RS13075 | -
FE3HOXtonex: Fe(III)hydroxamine transport via ton system (extracellular) | Fe(III)hydroxamate [extracellular space] + H+ [periplasm] → Fe(III)hydroxamate [periplasm] + H+ [cytosol] | several | - | C_RS00855 and (C_RS08035 and C_RS17750 and C_RS17755) | -
NOVBCNtex: Novobiocin transport via diffusion (extracellular to periplasm) | Novobiocin [extracellular space] ⇌ Novobiocin [periplasm] | several | - | none (spontaneous) | -
NOVBCNtpp: Novobiocin transport via TolC system | H+ [periplasm] + Novobiocin [periplasm] → H+ [cytosol] + Novobiocin [extracellular space] | several | - | C_RS02670 and C_RS14230 and C_RS17965 | -
RFAMPtex: Rifampin transport via diffusion (extracellular to periplasm) | Rifampin [extracellular space] ⇌ Rifampin [periplasm] | several | - | none (spontaneous) | -
RFAMPtpp: Rifampin transport via TolC system | H+ [periplasm] + Rifampin [periplasm] → H+ [cytosol] + Rifampin [extracellular space] | several | - | C_RS02670 and C_RS14230 and C_RS17965 | -